# AT9283
Type: chemical
Organism: Homo sapiens
Identifier: CID:11696609

Targets:
- AT9283 (chemical) down-regulates ABL1 by chemical inhibition. Other
- AT9283 (chemical) down-regulates AURKA by chemical inhibition. Other
- AT9283 (chemical) down-regulates AURKB by chemical inhibition. Other
- AT9283 (chemical) down-regulates JAK2 by chemical inhibition. Other
- AT9283 (chemical) down-regulates JAK3 by chemical inhibition. Other